Organism: Staphylococcus capitis SK14
Source: RegPrecise 3
Regulator type: RNA regulatory element
Size: 1 genes in 1 operons
Method: comparative genomics reconstruction; positions are relative to the first gene's start codon

Regulated operons:
Operon alaS
  Element: TTCACATAAAGATGA... at -302 (score 76.9)
  alaS (STACA0001_2401): Alanyl-tRNA synthetase (EC 6.1.1.7)

Regulon: T-box(Ala) regulon
Biological process: Amino acid metabolism
Effector: Ala-tRNA
Regulator family: RF00230
Regulog: T-box(Ala) - Staphylococcaceae
